MNXR192158: 3beta-hydroxysteroid:NADP+ oxidoreductase

Reaction: 5alpha-androstane-3beta,17beta-diol (MNXM1107882) + NADP(+) (MNXM5) = H(+) (MNXM1) + 17beta-hydroxy-5alpha-androstan-3-one (MNXM730284) + NADPH (MNXM738702)
Mass and charge balanced.
Compounds:
- 5alpha-androstane-3beta,17beta-diol (MNXM1107882; chebi:18329), C19H32O2, charge 0, SMILES C[C@]12CC[C@H](O)C[C@@H]1CC[C@@H]1[C@@H]2CC[C@]2(C)[C@@H](O)CC[C@@H]12
- NADP(+) (MNXM5; chebi:58349), C21H25N7O17P3, charge -3, SMILES NC(=O)C1=CC=C[N+]([C@@H]2O[C@H](COP(=O)([O-])OP(=O)([O-])OC[C@H]3O[C@@H](N4C=NC5=C4N=CN=C5N)[C@H](OP(=O)([O-])[O-])[C@@H]3O)[C@@H](O)[C@H]2O)=C1
- H(+) (MNXM1; mnx:PROTON), H, charge 1, SMILES [H+]
- 17beta-hydroxy-5alpha-androstan-3-one (MNXM730284; chebi:16330), C19H30O2, charge 0, SMILES C[C@]12CCC(=O)C[C@@H]1CC[C@@H]1[C@@H]2CC[C@]2(C)[C@@H](O)CC[C@@H]12
- NADPH (MNXM738702; chebi:57783), C21H26N7O17P3, charge -4, SMILES NC(=O)C1=CN([C@@H]2O[C@H](COP(=O)([O-])OP(=O)([O-])OC[C@H]3O[C@@H](N4C=NC5=C4N=CN=C5N)[C@H](OP(=O)([O-])[O-])[C@@H]3O)[C@@H](O)[C@H]2O)C=CC1
EC numbers: 1.1.1; 1.1.1.184 (carbonyl reductase (NADPH)); 1.1.1.210 (3beta-(or 20alpha)-hydroxysteroid dehydrogenase); 1.1.1.50 (3alpha-hydroxysteroid 3-dehydrogenase (Si-specific))

The same reaction in each source database:
- KEGG R04344 (3beta-hydroxysteroid:NADP+ oxidoreductase): 5alpha-Androstan-3beta,17beta-diol + NADP+ <=> Dihydrotestosterone + NADPH + H+
- Rhea 16297: 5alpha-androstane-3beta,17beta-diol + NADP(+) = 17beta-hydroxy-5alpha-androstan-3-one + NADPH + H(+)
- SABIO-RK 7050: H+ + NADPH + 5alpha-Androstane-17beta-ol-3-one = NADP+ + 3beta-Androstanediol
- SABIO-RK 8080: H+ + NADPH + 5alpha-Androstane-17beta-ol-3-one = NADP+ + 5alpha-Androstan-3beta,17beta-diol
- ModelSEED rxn03017 (3beta-Hydroxysteroid:NADP+ oxidoreductase; 3beta(or 20alpha)-hydroxysteroid dehydrogenase; 3beta(or 20alpha)-hydroxysteroid:NADP+ oxidoreductase; 3beta,20alpha-hydroxysteroid oxidoreductase; R04344; dehydrogenase, 3beta,20alpha-hydroxy steroid; progesterone reductase): NADP + 5alpha-Androstan-3beta,17beta-diol = NADPH + H+ + Androstanolone
- ModelSEED rxn16866 (3beta(or 20alpha)-hydroxysteroid dehydrogenase; 1.1.1.210-RXN.d; 3beta(or 20alpha)-hydroxysteroid:NADP+ oxidoreductase; 3beta,20alpha-hydroxysteroid oxidoreductase; 3beta-Hydroxysteroid:NADP+ oxidoreductase; dehydrogenase, 3beta,20alpha-hydroxy steroid; progesterone reductase): NADP + 5alpha-Androstan-3beta,17beta-diol = NADPH + H+ + Androstanolone
